RHEA:20317: 1-piperideine-2-carboxylate/1-pyrroline-2-carboxylate reductase [NAD(P)H]

Enzyme classification: EC 1.5.1.1, 1-piperideine-2-carboxylate/1-pyrroline-2-carboxylate reductase [NAD(P)H]; EC 1.5.1.21, 1-piperideine-2-carboxylate/1-pyrroline-2-carboxylate reductase (NADPH); EC 1.5.1.49, 1-pyrroline-2-carboxylate reductase [NAD(P)H]
Equation: L-proline + NADP(+) = 1-pyrroline-2-carboxylate + NADPH + H(+)
Left side:
- L-proline [L-proline zwitterion]: CHEBI:60039; formula C5H9NO2, charge 0; SMILES O=C([O-])[C@@H]1CCC[NH2+]1
- NADP(+) [NADP(3−)]: CHEBI:58349; formula C21H25N7O17P3, charge -3; SMILES NC(=O)c1ccc[n+]([C@@H]2O[C@H](COP(=O)([O-])OP(=O)([O-])OC[C@H]3O[C@@H](n4cnc5c(N)ncnc54)[C@H](OP(=O)([O-])[O-])[C@@H]3O)[C@@H](O)[C@H]2O)c1
Right side:
- 1-pyrroline-2-carboxylate [1-pyrroline-2-carboxylic acid zwitterion]: CHEBI:39785; formula C5H7NO2, charge 0; SMILES O=C([O-])C1=[NH+]CCC1
- NADPH [NADPH(4−)]: CHEBI:57783; formula C21H26N7O17P3, charge -4; SMILES NC(=O)C1=CN([C@@H]2O[C@H](COP(=O)([O-])OP(=O)([O-])OC[C@H]3O[C@@H](n4cnc5c(N)ncnc54)[C@H](OP(=O)([O-])[O-])[C@@H]3O)[C@@H](O)[C@H]2O)C=CC1
- H(+) [hydron]: CHEBI:15378; formula H, charge 1; SMILES [H+]
Reaction SMILES (left to right): O=C([O-])[C@@H]1CCC[NH2+]1.NC(=O)C1=CC=C[N+]([C@@H]2O[C@H](COP(=O)([O-])OP(=O)([O-])OC[C@H]3O[C@@H](N4C=NC5=C4N=CN=C5N)[C@H](OP(=O)([O-])[O-])[C@@H]3O)[C@@H](O)[C@H]2O)=C1>>O=C([O-])C1=[NH+]CCC1.NC(=O)C1=CN([C@@H]2O[C@H](COP(=O)([O-])OP(=O)([O-])OC[C@H]3O[C@@H](N4C=NC5=C4N=CN=C5N)[C@H](OP(=O)([O-])[O-])[C@@H]3O)[C@@H](O)[C@H]2O)C=CC1.[H+]
Status: approved, chemically balanced.
Cross-references: MetaCyc PYRROLINE-2-CARBOXYLATE-REDUCTASE-RXN; KEGG R01249; MetaCyc RXN-16268

Enzymes curated in Swiss-Prot (22 proteins, 20 organisms):
- Agrobacterium fabrum (strain C58 / ATCC 33970) (Agrobacterium tumefaciens (strain C58)): Atu4676, Delta(1)-pyrroline-2-carboxylate reductase (Q7CVK1; experimental; PMID:24980702)
- Ancylobacter novellus (strain ATCC 8093 / DSM 506 / JCM 20403 / CCM 1077 / IAM 12100 / NBRC 12443 / NCIMB 10456) (Starkeya novella): Snov_0154, Delta(1)-pyrroline-2-carboxylate reductase (D7A0Y0; experimental; PMID:25608448)
- Azospirillum brasilense: lhpI, Delta(1)-pyrroline-2-carboxylate/Delta(1)-piperideine-2-carboxylate reductase (V5YW53; experimental; PMID:24649405)
- Bacillus cereus (strain ATCC 10987 / NRS 248): BCE_0995, Delta(1)-pyrroline-2-carboxylate reductase (Q73CR9; experimental; PMID:24980702)
- Bacillus cereus (strain ATCC 14579 / DSM 31 / CCUG 7414 / JCM 2152 / NBRC 15305 / NCIMB 9373 / NCTC 2599 / NRRL B-3711): BC_0906, Delta(1)-pyrroline-2-carboxylate reductase (Q81HB0; experimental; PMID:24980702)
- Bacillus cereus (strain ZK / E33L): arcB, Delta(1)-pyrroline-2-carboxylate reductase (Q63FA5; experimental; PMID:24980702)
- Bacillus thuringiensis subsp. konkukian (strain 97-27): arcB, Delta(1)-pyrroline-2-carboxylate reductase (Q6HMS8; experimental; PMID:24980702)
- Burkholderia ambifaria (strain ATCC BAA-244 / DSM 16087 / CCUG 44356 / LMG 19182 / AMMD) (Burkholderia cepacia (strain AMMD)): Bamb_3766, Delta(1)-pyrroline-2-carboxylate reductase 2 (Q0B953; experimental; PMID:24980702); Bamb_3547, Delta(1)-pyrroline-2-carboxylate reductase 1 (Q0B9S2; experimental; PMID:24980702)
- Burkholderia multivorans (strain ATCC 17616 / 249): ocd, Delta(1)-pyrroline-2-carboxylate reductase 1 (A9AKH1; experimental; PMID:24980702); ybiC, Delta(1)-pyrroline-2-carboxylate reductase 2 (A9ALD3; experimental; PMID:24980702)
- Colwellia psychrerythraea (strain 34H / ATCC BAA-681) (Vibrio psychroerythus): lhpI, Delta(1)-pyrroline-2-carboxylate reductase (Q485R8; experimental; PMID:24649405, PMID:24980702)
- Homo sapiens (Human): CRYM, Ketimine reductase mu-crystallin (Q14894; physiological direction right-to-left; experimental; PMID:25931162)
- Paracoccus denitrificans (strain Pd 1222): Pden_1185, Delta(1)-pyrroline-2-carboxylate reductase (A1B196; experimental; PMID:24980702)
- Pseudomonas aeruginosa (strain ATCC 15692 / DSM 22644 / CIP 104116 / JCM 14847 / LMG 12228 / 1C / PRS 101 / PAO1): lhpD, Delta(1)-pyrroline-2-carboxylate/Delta(1)-piperideine-2-carboxylate reductase (Q9I492; experimental; PMID:24649405, PMID:24980702, PMID:27929065)
- Pseudomonas fluorescens (strain ATCC BAA-477 / NRRL B-23932 / Pf-5): PFL_1416, Delta(1)-pyrroline-2-carboxylate reductase (Q4KGT8; experimental; PMID:24980702)
- Pseudomonas putida (Arthrobacter siderocapsulatus): dpkA, Delta(1)-pyrroline-2-carboxylate/Delta(1)-piperideine-2-carboxylate reductase (Q5FB93; experimental; PMID:15561717)
- Pseudomonas syringae pv. tomato: dpkA, Delta(1)-pyrroline-2-carboxylate/Delta(1)-piperideine-2-carboxylate reductase (Q4U331; experimental; PMID:16192274)
- Bos taurus (Bovine): CRYM, Ketimine reductase mu-crystallin (Q2KHX6; physiological direction right-to-left; by similarity)
- Macropus fuliginosus (Western gray kangaroo) (Kangurus fuliginosus): CRYM, Ketimine reductase mu-crystallin (Q28488; physiological direction right-to-left; by similarity)
- Mus musculus (Mouse): Crym, Ketimine reductase mu-crystallin (O54983; physiological direction right-to-left; by similarity)
- Rattus norvegicus (Rat): Crym, Ketimine reductase mu-crystallin (Q9QYU4; physiological direction right-to-left; by similarity)

Literature: PMID:24980702, PMID:25608448, PMID:6801013, PMID:15561717, PMID:25931162, PMID:16192274, PMID:24649405
